gamma-L-Glutamylputrescine (cpd11340) in ModelSEED biochemistry

formula C9H20N3O3, charge 1, mass 218.0; SMILES [NH3+]CCCCNC(=O)CC[C@H]([NH3+])C(=O)[O-]; InChIKey WKGTVHGVLRCTCF-ZETCQYMHSA-O

Synonyms: (2S)-2-azaniumyl-5-[(4-azaniumylbutyl)amino]-5-oxopentanoate; gamma-Glu-Put; gamma-L glutamylputrescine; gamma-glutamyl-L-putrescine; gamma-glutamyl-putrescine; gamma-glutamylputrescine

KEGG C15699; MetaCyc GAMMA-GLUTAMYL-PUTRESCINE; ChEBI 58731; BiGG ggptrc

Formed in:
- ATP + L-Glutamate + Putrescine <=> ADP + Phosphate + H+ + gamma-L-Glutamylputrescine (rxn05123, EC 6.3.1.11)
Consumed in:
- H2O + O2 + gamma-L-Glutamylputrescine => NH3 + H2O2 + gamma-glutamyl-gamma-butyraldehyde (rxn05124, EC 1.4.3.-, 1.4.3.M3)